Pathway figure: (A-C) The activation of interleukin-6 (IL-6) signaling pathway
Paper: Association Between Interleukin-6 and Head and Neck Squamous Cell Carcinoma: A Systematic Review. Uzdan Uz, et al. Clin Exp Otorhinolaryngol. 2021 Feb;14(1):50-60. PMC7904429, F1
Automatic matches of the figure's words to Homo sapiens gene names (unchecked): IL6, JAK1, JAK2, JAK3, TYK2, MAPK14, MAPK3, MAPK8, MAPK11, MAPK13, MAPK12, MAPK1, MAPK9, MAPK10, AKT2, AKT3, AKT1

Caption: (A-C) The activation of interleukin-6 (IL-6) signaling pathway. (D) IL-6 signaling pathways activated the Janus tyrosine kinase (JAK-STAT), PI3K signaling pathways and the Ras-MAPK mitogen activated protein kinase pathways which have several effects on inflammatory, autoimmune or malignant diseases.
